D-alanine biosynthesis in Streptococcus thermophilus (strain ATCC BAA-491 / LMD-9)

Class: Amino-acid biosynthesis

Sub-pathway: D-alanine from L-alanine
Step 1 of 1: Alanine racemase, gene alr (STER_1701), UniProt Q03IX8, EC 5.1.1.1
  L-alanine = D-alanine [RHEA:20249]
  Cofactors: pyridoxal 5'-phosphate
  Evidence for the pathway: by sequence model
